A glycan

Properties:
  Mass: 2371.2
  Composition: (Gal)2 (GlcNAc)4 (LFuc)3 (Man)3 (Neu5Ac)1

This glycan is (Gal)2 (GlcNAc)4 (LFuc)3 (Man)3 (Neu5Ac)1.
KEGG glycan G11937

Cross-references:
  CCSD
  GlyTouCan: G59255VT
  JCGGDB: JCGG-STR015755
